A mathematical model
Converted automatically from a diagram. The converter did not recognize some arrows, so a reaction below may stand for an inhibition or another kind of link.

Compartments: Legend (size 1);   Cytosol (size 1); default (size 1)

Species
- COMT: symbol species_0; in default; initial 0; UniProt P21964 COMT. AKA Catechol-O- metyltransferase
- 5-Hydroxyindoleacetic acid: symbol species_1; in default; initial 0; CHEBI:27823. AKA 5-HIAA
- d6369: symbol species_2; in default; initial 0
- TPH2: symbol species_3; in default; initial 0; UniProt Q8IWU9 TPH2. AKA Tryptophan hydroxylase Expressed in neuronal cells, and the predominant isoform of the Central Nervous System (CNS).
- L-Tryptophan: symbol species_4; in default; initial 0; CHEBI:16828
- 3-methoxy-
4-hydroxyphenylglycol: symbol species_5; in default; initial 0. AKA MHPG, MOPG
- Epinephrine: symbol species_6; in default; initial 0
- Norepinephrine [default]: symbol species_7; initial 0; CHEBI:72587
- MAOA [default]: symbol species_8; initial 0; GeneID 4128. AKA Monoamine oxidase A
- Serotonin [default]: symbol species_9; initial 0; CHEBI:28790
- Norepinephrine [  Cytosol]: symbol species_10; initial 0; CHEBI:72587
- TPH: symbol species_11; in default; initial 0; EC 1.14.16.4. AKA Tryptophan hydroxylase
- BH4 [default]: symbol species_12; initial 0; CHEBI:30436. AKA tetrahydropterin, cofactor
- 5-HIAL: symbol species_13; in default; initial 0; PubChem 74688. AKA 5-hydroxyindoleacetaldehyde
- Dopamine beta- 
hydroxylase deficiency: symbol species_14; in default; initial 0; OMIM:223360. AKA ORTHOSTATIC HYPOTENSION 1, Norepinephrine deficiency
- TH: symbol species_15; in default; initial 0; UniProt P07101 TH. AKA Tyrosine 3-mono oxygenase, TYH
- Dopamine transporter 
deficiency: symbol species_16; in default; initial 0; OMIM:126455. AKA infantile parkinsonism-dystonia
- ccb01: symbol species_17; in default; initial 0
- qBH2: symbol species_18; in default; initial 0; CHEBI:43120. AKA tetrahydropterin, cofactor
- 5-Hydroxytryptophan: symbol species_19; in default; initial 0; CHEBI:17780. AKA 5-HTP
- PNMT: symbol species_20; in default; initial 0; UniProt P11086 PNMT. AKA Phenylethanolamine N-methyltransferase
- Biosynthesis and regeneration 
of tetrahydrobiopterin and 
catabolism of phenylalanine: symbol species_21; in default; initial 0
- DBH: symbol species_22; in default; initial 0; UniProt P09172 DBH. AKA Dopamine beta-hydrocylase Located membrane-bound and intra-vesicular [PMID: 30372766]
- Aromatic L-amino acid 
decarboxylase deficiency: symbol species_23; in default; initial 0; OMIM:608643. DISEASE caused by deficiency
- SLC6A3: symbol species_24; in   Cytosol; initial 0; UniProt Q01959 SLC6A3
- b501c: symbol species_25; in default; initial 0
- Aldehyde 
dehydrogenase: symbol species_26; in default; initial 0; EC 1.2.1.3
- Vanillactic acid: symbol species_27; in default; initial 0; HMDB HMDB0000913. AKA VLA
- melatonin: symbol species_28; in default; initial 0; CHEBI:16796
- Protein1
cofactor: symbol species_29; in Legend; initial 0
- 3-Methoxytyramine: symbol species_30; in default; initial 0; CHEBI:1582. AKA 3MT
- TPH1: symbol species_31; in default; initial 0; UniProt P17752 TPH1. AKA Tryptophan hydroxylase Expressed in skin, gut and pineal gland (tissues where serotonint is expressed), and also in the CNS.
- Tyrosine hydroxylase 
deficiency: symbol species_32; in default; initial 0; OMIM:605407. AKA SEGAWA syndrome, DYPT5b, DYT/PARK-TH
- be45f: symbol species_33; in default; initial 0
- SLC18A2 [  Cytosol]: symbol species_34; initial 0; GeneID 6571. AKA VMAT2
- Dihydroxyphenylacetic acid: symbol species_35; in default; initial 0; CHEBI:41941. AKA DOPAC
- Serotonin [  Cytosol]: symbol species_36; initial 0; CHEBI:28790
- Dopamine [  Cytosol]: symbol species_37; initial 0; CHEBI:59905
- Vanillylmandelic acid: symbol species_38; in default; initial 0; CHEBI:27622
- 3-O-methyldopa: symbol species_39; in default; initial 0; CHEBI:82913. AKA 3OMD
- L-Tyrosine: symbol species_40; in default; initial 0; CHEBI:58315
- L-Dopa: symbol species_41; in default; initial 0; CHEBI:57504. AKA levodopa
- SLC18A2 [default]: symbol species_42; initial 0; GeneID 6571. AKA VMAT2
- AADC: symbol species_43; in default; initial 0; UniProt P20711 DDC. AKA Aromatic L-amino acid decarboxylase, DCC
- PLP: symbol species_44; in default; initial 0; CHEBI:18405. AKA Pyridoxal phosphate, cofactor
- Homovanillic acid: symbol species_45; in default; initial 0; CHEBI:545959. AKA HVA
- Dopamine-
serotonin 
vesicular 
transport 
defect: symbol species_46; in default; initial 0; OMIM:618049. AKA PARKINSONISM-DYSTONIA 2, INFANTILE-ONSET
- Metanephrine: symbol species_47; in default; initial 0; HMDB HMDB0004063. AKA MET
- BH4 [default]: symbol species_48; initial 0; CHEBI:30436. AKA tetrahydropterin, cofactor
- MAOA [default]: symbol species_49; initial 0; GeneID 4128. AKA Monoamine oxidase A
- Dopamine [default]: symbol species_50; initial 0; CHEBI:59905
- Normetanephrine: symbol species_51; in default; initial 0
- BH4 [default]: symbol species_52; initial 0; CHEBI:30436. AKA tetrahydropterin, cofactor
- Monoamine oxidase 
A deficiency: symbol species_53; in default; initial 0; OMIM:300615. AKA Brunner syndrome

Reactions
1. idb335a088 (biochemical reaction): Epinephrine => Metanephrine
   catalyst: COMT
   PMID 30372766
2. fb0aa: Dopamine [  Cytosol] <=> Dopamine [default] + Dopamine-
serotonin 
vesicular 
transport 
defect
   catalyst: SLC18A2 [default]
   Transport from cytosol to synaptic vesicles
3. id92ea15c2: 3-Methoxytyramine => Homovanillic acid
   catalyst: MAOA [default] (species_49)
   Several steps involved
4. id1429a5c0 (biochemical reaction): Serotonin [default] => 5-HIAL + Monoamine oxidase 
A deficiency
   catalyst: MAOA [default] (species_8)
   PMID 30372766
5. ida7fda212 (biochemical reaction): Norepinephrine [default] => Epinephrine
   catalyst: PNMT
   PMID 30372766
6. e3f8c (biochemical reaction): Normetanephrine => 3-methoxy-
4-hydroxyphenylglycol
   catalyst: MAOA [default] (species_8)
   PMID 30372766
7. cd1a3 (biochemical reaction): BH4 [default] (species_52) => qBH2
   PMID 6572916, PMID 21550412
   "During the hydroxylation of tyrosine, tryptophan, and phenylalanine, BH4 is converted to Q-BH2 which can be reduced to BH4 by DHPR. Q-BH2 is rearranged rapidly to the more stable 7,8-BH2 isomer which does not serve as a substrate for DHPR" [PMID:6572916]
8. idbb34ecdd (biochemical reaction): Norepinephrine [default] => Normetanephrine
   catalyst: COMT
   PMID 30372766
9. eb925 (catalysis): Dopamine [default] => Biosynthesis and regeneration 
of tetrahydrobiopterin and 
catabolism of phenylalanine
10. id8bf5a7f1 (biochemical reaction): Dihydroxyphenylacetic acid => Homovanillic acid
   catalyst: COMT
   PMID 30372766
11. idbc43a1be (catalysis): Serotonin [default] => Biosynthesis and regeneration 
of tetrahydrobiopterin and 
catabolism of phenylalanine
12. id7038df7e: Dopamine [default] <=> Dopamine [  Cytosol] + Dopamine transporter 
deficiency
   catalyst: SLC6A3
   Transport from synaptic cleft to cytosol
13. id304ac12f (biochemical reaction): 3-O-methyldopa => Vanillactic acid
   PMID 30372766
14. idde318ab5 (biochemical reaction): BH4 [default] (species_48) => qBH2 + Biosynthesis and regeneration 
of tetrahydrobiopterin and 
catabolism of phenylalanine
   PMID 6572916, PMID 21550412
   "During the hydroxylation of tyrosine, tryptophan, and phenylalanine, BH4 is converted to Q-BH2 which can be reduced to BH4 by DHPR. Q-BH2 is rearranged rapidly to the more stable 7,8-BH2 isomer which does not serve as a substrate for DHPR" [PMID:6572916]
15. id290ed1b4 (biochemical reaction): Dopamine [default] => Dihydroxyphenylacetic acid + Monoamine oxidase 
A deficiency
   catalyst: MAOA [default] (species_49)
   PMID 30372766
16. ec595 (biochemical reaction): Metanephrine => Vanillylmandelic acid
   catalyst: MAOA [default] (species_8)
   PMID 30372766
17. ide5f96f0b (biochemical reaction): L-Dopa => 3-O-methyldopa
   PMID 30372766
18. ida9d212b7: Serotonin [  Cytosol] <=> Serotonin [default] + Dopamine-
serotonin 
vesicular 
transport 
defect
   catalyst: SLC18A2 [  Cytosol]
   Transport from cytosol to synaptic vesicles
19. ed79f (biochemical reaction): BH4 [default] (species_12) => qBH2
   PMID 6572916, PMID 21550412
   "During the hydroxylation of tyrosine, tryptophan, and phenylalanine, BH4 is converted to Q-BH2 which can be reduced to BH4 by DHPR. Q-BH2 is rearranged rapidly to the more stable 7,8-BH2 isomer which does not serve as a substrate for DHPR" [PMID:6572916]
20. id289d5a14 (biochemical reaction): L-Dopa => Dopamine [default] + Aromatic L-amino acid 
decarboxylase deficiency
   catalyst: b501c
   rhea 12273, PMID 30372766
21. id129fe2dd (biochemical reaction): L-Tyrosine => L-Dopa + Tyrosine hydroxylase 
deficiency
   catalyst: be45f
   rhea 18202, PMID 30372766
22. idd238ee1f (biochemical reaction): Dopamine [default] => Norepinephrine [default] + Dopamine beta- 
hydroxylase deficiency
   catalyst: DBH
   rhea 19118, PMID 30372766
23. id4a950c2d (biochemical reaction): 5-Hydroxytryptophan => Serotonin [default]
   modifier: Aromatic L-amino acid 
decarboxylase deficiency
   catalyst: b501c
   rhea 18534, PMID 30372766
   not found in Rhea
24. idb3b6f0a7 (biochemical reaction): L-Tryptophan => 5-Hydroxytryptophan
   catalysts: TPH, TPH2, TPH1
   PMID 30372766
25. id862e0bed (biochemical reaction): Dopamine [default] => 3-Methoxytyramine
26. bbf55 (biochemical reaction): 5-HIAL => 5-Hydroxyindoleacetic acid
   catalyst: Aldehyde 
dehydrogenase
   PMID 30372766
27. c6160: Norepinephrine [  Cytosol] <=> Norepinephrine [default]
   catalyst: SLC18A2 [default]
   Transport from cytosol to synaptic vesicles
28. idcfb3c8cc (catalysis): Serotonin [default] => melatonin
   Several steps involved

This is WP4220 (SBML model, repository BiGCAT-UM/imd-pathway-curation).

Publication: PMID 9783642403361, PMID 30372766

Neurotransmitters are chemical messengers which mediate, amplify, or modulate synaptic transmissions between neurons, meaning that many are involved in primary brain functions such as movement, pain threshold, memory, and so on. The are various disorders associated with neurotransmitter dysfunction, which may also be caused by defects in the neurotransmitter transporters. This pathway describes various defects including deficiencies of tyrosine hydrolyse (TH), aromatic l-amino acid decarboxylase (AADC), dopamine Beta-Hydroxylase (DBH), monoamine oxidase A, as well as the heredity dopamine transporter syndrome and the brain dopamine-serotonin vesicular transporter (VMAT2) disease.
This pathway was inspired by Edition 5, Chapter 19 of the book of Blau (ISBN 9783030677268) (Ed.4 Chapter 31).
[LINE:c6160] Invalid interaction type. [LINE:id7038df7e] Invalid interaction type. [LINE:ida9d212b7] Invalid interaction type. [LINE:fb0aa] Invalid interaction type. [ARROW:idc64cbefb] Invalid interaction type as an input to reaction. [ARROW:fa708] Invalid interaction type "ARROW" as an output from reaction. [ARROW:adbd9] Invalid interaction type "ARROW" as an output from reaction. [ARROW:f3f61] Invalid interaction type "ARROW" as an output from reaction. [ARROW:aea5f] Invalid interaction type "ARROW" as an output from reaction. [ARROW:e3fb1] Invalid interaction type "ARROW" as an output from reaction. [ARROW:e8751] Invalid interaction type "ARROW" as an output from reaction. [ARROW:c9815] Invalid interaction type "ARROW" as an output from reaction. [ARROW:ce0ba] Invalid interaction type "ARROW" as an output from reaction. [ARROW:e426d] Invalid interaction type "ARROW" as an output from reaction. [Label:e55cf] Label cannot be part of reaction. Tranforming to Unknown [Label:b7c9f] Label cannot be part of reaction. Tranforming to Unknown [Label:a9472] Label cannot be part of reaction. Tranforming to Unknown [Label:a9933] Label cannot be part of reaction. Tranforming to Unknown [Label:f9006] Label cannot be part of reaction. Tranforming to Unknown [Label:dece0] Label cannot be part of reaction. Tranforming to Unknown [Label:f5967] Label cannot be part of reaction. Tranforming to Unknown [UnknownPositiveInfluenceReaction:id92ea15c2] Reaction should contain only one reactant and one product.